MNXR166624: dodecanoyl-[acyl-carrier-protein] hydrolase

Reaction: holo-[ACP] + dodecanoate = Dodecanoyl-[acyl-carrier protein] + H2O
Not balanced or not checked.
Compounds:
- holo-[ACP] (MNXM1091285; rheaG:9685)
- dodecanoate (MNXM402; chebi:18262), C12H23O2, charge -1, SMILES CCCCCCCCCCCC(=O)[O-]
- Dodecanoyl-[acyl-carrier protein] (MNXM726234; keggC:C05223), C12H23OS*, charge 0, SMILES [*]SC(=O)CCCCCCCCCCC
- H2O (WATER; mnx:WATER), H2O, charge 0, SMILES [H]O[H]
EC numbers: 3.1.2.21 (dodecanoyl-[acyl-carrier-protein] hydrolase)

The same reaction in each source database:
- Rhea 30119: dodecanoyl-[ACP] + H2O = dodecanoate + holo-[ACP] + H(+)
